Pathway figure: Proposed model of how deflavination of ACAD9 by ECSIT permits the coordinated regulation of the FAO and OXPHOS pathways
Paper: Assembly of The Mitochondrial Complex I Assembly Complex Suggests a Regulatory Role for Deflavination. Gabriele Giachin, et al. Angew Chem Int Ed Engl. 2021 Feb 23;60(9):4689-4697. PMC7986633, F4
Candidate Homo sapiens genes, from OCR of the figure and alias matching: ECSIT, ACAD9, NDUFAF1, CTD, C2

Caption: Proposed model of how deflavination of ACAD9 by ECSIT permits the coordinated regulation of the FAO and OXPHOS pathways. Clockwise from lower left: In the absence of ECSIT, ACAD9 acts as an acyl‐CoA dehydrogenase enzyme in the first step of the fatty acid β‐oxidation (FAO) pathway. To exert this function, ACAD9 needs the insertion of FAD prosthetic group into the catalytic pocket. Then, dehydrogenation of the acyl‐CoA substrate into an enoyl‐CoA intermediate metabolite is concomitant with the reduction of the FAD into FADH2 (solid blue lines). This allows the transfer of electrons to the FAD bound to electron transfer flavoprotein (ETF) and subsequently to the ETF‐ubiquinone oxireductase (ETF‐QO), ultimately allowing the electrons to reach the ubiquinone (UQ) pool in the respiratory chain (dashed blue lines). Lower left to lower right: ECSIT binding induces the ejection of FAD from ACAD9 and also inhibits the FAD reuptake step (dashed red lines), shutting down its dehydrogenase activity. This antagonizes the function of ACAD9 in FAO and results in its redeployment as a CI assembly factor. In parallel, the ability of ECSIT to recruit NDUFAF1 (dashed red line) allows formation of the entire MCIA holocomplex with the other membrane components TIMMDC1, TMEM186, TMEM126B and COA1. The latter is required for the assembly of a functional CI and subsequently for the activation of the respiratory chain as part of the OXPHOS system, implying the pumping of a proton gradient (H+, grey dashed lines) across the mitochondrial inner membrane that ultimately drives the generation of ATP (green dashed lines). For sake of clarity, only the binding of NDUFAF1‐ECSIT to one of the ACAD9 monomers is shown.
